Target: SYVN1
Organism: Homo sapiens
Identifier: Q86TM6
Protein name: E3 ubiquitin-protein ligase synoviolin

Regulation collected from pathway and interaction resources:
- FAM8A1 (Protein FAM8A1) activates SYVN1 [HINT, IntAct, SIGNOR; PMID 22119785, 28827405, 33961781]
- BIRC6+RPS27A complex activates SYVN1 [SIGNOR; PMID 34199813]
- BIRC6+UBA52 complex activates SYVN1 [SIGNOR; PMID 34199813]
- BIRC6+UBB complex activates SYVN1 [SIGNOR; PMID 34199813]
- BIRC6+UBC complex activates SYVN1 [SIGNOR; PMID 34199813]
- RPS27A+UBE2A complex activates SYVN1 [SIGNOR; PMID 34199813]
- RPS27A+UBE2B complex activates SYVN1 [SIGNOR; PMID 34199813]
- RPS27A+UBE2C complex activates SYVN1 [SIGNOR; PMID 34199813]
- RPS27A+UBE2D1 complex activates SYVN1 [SIGNOR; PMID 34199813]
- RPS27A+UBE2D2 complex activates SYVN1 [SIGNOR; PMID 34199813]
- RPS27A+UBE2D3 complex activates SYVN1 [SIGNOR; PMID 34199813]
- RPS27A+UBE2D4 complex activates SYVN1 [SIGNOR; PMID 34199813]
- RPS27A+UBE2E1 complex activates SYVN1 [SIGNOR; PMID 34199813]
- RPS27A+UBE2E2 complex activates SYVN1 [SIGNOR; PMID 34199813]
- RPS27A+UBE2E3 complex activates SYVN1 [SIGNOR; PMID 34199813]
- RPS27A+UBE2G1 complex activates SYVN1 [SIGNOR; PMID 34199813]
- RPS27A+UBE2G2 complex activates SYVN1 [SIGNOR; PMID 34199813]
- RPS27A+UBE2H complex activates SYVN1 [SIGNOR; PMID 34199813]
- RPS27A+UBE2I complex activates SYVN1 [SIGNOR; PMID 34199813]
- RPS27A+UBE2J1 complex activates SYVN1 [SIGNOR; PMID 34199813]
- RPS27A+UBE2J2 complex activates SYVN1 [SIGNOR; PMID 34199813]
- RPS27A+UBE2K complex activates SYVN1 [SIGNOR; PMID 34199813]
- RPS27A+UBE2L3 complex activates SYVN1 [SIGNOR; PMID 34199813]
- RPS27A+UBE2L5 complex activates SYVN1 [SIGNOR; PMID 34199813]
- RPS27A+UBE2L6 complex activates SYVN1 [SIGNOR; PMID 34199813]
- RPS27A+UBE2M complex activates SYVN1 [SIGNOR; PMID 34199813]
- RPS27A+UBE2N complex activates SYVN1 [SIGNOR; PMID 34199813]
- RPS27A+UBE2NL complex activates SYVN1 [SIGNOR; PMID 34199813]
- RPS27A+UBE2Q1 complex activates SYVN1 [SIGNOR; PMID 34199813]
- RPS27A+UBE2Q2 complex activates SYVN1 [SIGNOR; PMID 34199813]
- RPS27A+UBE2R2 complex activates SYVN1 [SIGNOR; PMID 34199813]
- RPS27A+UBE2S complex activates SYVN1 [SIGNOR; PMID 34199813]
- RPS27A+UBE2T complex activates SYVN1 [SIGNOR; PMID 34199813]
- RPS27A+UBE2U complex activates SYVN1 [SIGNOR; PMID 34199813]
- RPS27A+UBE2V1 complex activates SYVN1 [SIGNOR; PMID 34199813]
- RPS27A+UBE2V2 complex activates SYVN1 [SIGNOR; PMID 34199813]
- RPS27A+UBE2W complex activates SYVN1 [SIGNOR; PMID 34199813]
- RPS27A+UBE2Z complex activates SYVN1 [SIGNOR; PMID 34199813]
- UBA52+UBE2A complex activates SYVN1 [SIGNOR; PMID 34199813]
- UBA52+UBE2B complex activates SYVN1 [SIGNOR; PMID 34199813]
- UBA52+UBE2C complex activates SYVN1 [SIGNOR; PMID 34199813]
- UBA52+UBE2D1 complex activates SYVN1 [SIGNOR; PMID 34199813]
- UBA52+UBE2D2 complex activates SYVN1 [SIGNOR; PMID 34199813]
- UBA52+UBE2D3 complex activates SYVN1 [SIGNOR; PMID 34199813]
- UBA52+UBE2D4 complex activates SYVN1 [SIGNOR; PMID 34199813]
- UBA52+UBE2E1 complex activates SYVN1 [SIGNOR; PMID 34199813]
- UBA52+UBE2E2 complex activates SYVN1 [SIGNOR; PMID 34199813]
- UBA52+UBE2E3 complex activates SYVN1 [SIGNOR; PMID 34199813]
- UBA52+UBE2G1 complex activates SYVN1 [SIGNOR; PMID 34199813]
- UBA52+UBE2G2 complex activates SYVN1 [SIGNOR; PMID 34199813]
- UBA52+UBE2H complex activates SYVN1 [SIGNOR; PMID 34199813]
- UBA52+UBE2I complex activates SYVN1 [SIGNOR; PMID 34199813]
- UBA52+UBE2J1 complex activates SYVN1 [SIGNOR; PMID 34199813]
- UBA52+UBE2J2 complex activates SYVN1 [SIGNOR; PMID 34199813]
- UBA52+UBE2K complex activates SYVN1 [SIGNOR; PMID 34199813]
- UBA52+UBE2L3 complex activates SYVN1 [SIGNOR; PMID 34199813]
- UBA52+UBE2L5 complex activates SYVN1 [SIGNOR; PMID 34199813]
- UBA52+UBE2L6 complex activates SYVN1 [SIGNOR; PMID 34199813]
- UBA52+UBE2M complex activates SYVN1 [SIGNOR; PMID 34199813]
- UBA52+UBE2N complex activates SYVN1 [SIGNOR; PMID 34199813]
- UBA52+UBE2NL complex activates SYVN1 [SIGNOR; PMID 34199813]
- UBA52+UBE2Q1 complex activates SYVN1 [SIGNOR; PMID 34199813]
- UBA52+UBE2Q2 complex activates SYVN1 [SIGNOR; PMID 34199813]
- UBA52+UBE2R2 complex activates SYVN1 [SIGNOR; PMID 34199813]
- UBA52+UBE2S complex activates SYVN1 [SIGNOR; PMID 34199813]
- UBA52+UBE2T complex activates SYVN1 [SIGNOR; PMID 34199813]
- UBA52+UBE2U complex activates SYVN1 [SIGNOR; PMID 34199813]
- UBA52+UBE2V1 complex activates SYVN1 [SIGNOR; PMID 34199813]
- UBA52+UBE2V2 complex activates SYVN1 [SIGNOR; PMID 34199813]
- UBA52+UBE2W complex activates SYVN1 [SIGNOR; PMID 34199813]
- UBA52+UBE2Z complex activates SYVN1 [SIGNOR; PMID 34199813]
- UBB+UBE2A complex activates SYVN1 [SIGNOR; PMID 34199813]
- UBB+UBE2B complex activates SYVN1 [SIGNOR; PMID 34199813]
- UBB+UBE2C complex activates SYVN1 [SIGNOR; PMID 34199813]
- UBB+UBE2D1 complex activates SYVN1 [SIGNOR; PMID 34199813]
- UBB+UBE2D2 complex activates SYVN1 [SIGNOR; PMID 34199813]
- UBB+UBE2D3 complex activates SYVN1 [SIGNOR; PMID 34199813]
- UBB+UBE2D4 complex activates SYVN1 [SIGNOR; PMID 34199813]
- UBB+UBE2E1 complex activates SYVN1 [SIGNOR; PMID 34199813]
- UBB+UBE2E2 complex activates SYVN1 [SIGNOR; PMID 34199813]
- UBB+UBE2E3 complex activates SYVN1 [SIGNOR; PMID 34199813]
- UBB+UBE2G1 complex activates SYVN1 [SIGNOR; PMID 34199813]
- UBB+UBE2G2 complex activates SYVN1 [SIGNOR; PMID 34199813]
- UBB+UBE2H complex activates SYVN1 [SIGNOR; PMID 34199813]
- UBB+UBE2I complex activates SYVN1 [SIGNOR; PMID 34199813]
- UBB+UBE2J1 complex activates SYVN1 [SIGNOR; PMID 34199813]
- UBB+UBE2J2 complex activates SYVN1 [SIGNOR; PMID 34199813]
- UBB+UBE2K complex activates SYVN1 [SIGNOR; PMID 34199813]
- UBB+UBE2L3 complex activates SYVN1 [SIGNOR; PMID 34199813]
- UBB+UBE2L5 complex activates SYVN1 [SIGNOR; PMID 34199813]
- UBB+UBE2L6 complex activates SYVN1 [SIGNOR; PMID 34199813]
- UBB+UBE2M complex activates SYVN1 [SIGNOR; PMID 34199813]
- UBB+UBE2N complex activates SYVN1 [SIGNOR; PMID 34199813]
- UBB+UBE2NL complex activates SYVN1 [SIGNOR; PMID 34199813]
- UBB+UBE2Q1 complex activates SYVN1 [SIGNOR; PMID 34199813]
- UBB+UBE2Q2 complex activates SYVN1 [SIGNOR; PMID 34199813]
- UBB+UBE2R2 complex activates SYVN1 [SIGNOR; PMID 34199813]
- UBB+UBE2S complex activates SYVN1 [SIGNOR; PMID 34199813]
- UBB+UBE2T complex activates SYVN1 [SIGNOR; PMID 34199813]
- UBB+UBE2U complex activates SYVN1 [SIGNOR; PMID 34199813]
- UBB+UBE2V1 complex activates SYVN1 [SIGNOR; PMID 34199813]
- UBB+UBE2V2 complex activates SYVN1 [SIGNOR; PMID 34199813]
- UBB+UBE2W complex activates SYVN1 [SIGNOR; PMID 34199813]
- UBB+UBE2Z complex activates SYVN1 [SIGNOR; PMID 34199813]
- UBC+UBE2A complex activates SYVN1 [SIGNOR; PMID 34199813]
- UBC+UBE2B complex activates SYVN1 [SIGNOR; PMID 34199813]
- UBC+UBE2C complex activates SYVN1 [SIGNOR; PMID 34199813]
- UBC+UBE2D1 complex activates SYVN1 [SIGNOR; PMID 34199813]
- UBC+UBE2D2 complex activates SYVN1 [SIGNOR; PMID 34199813]
- UBC+UBE2D3 complex activates SYVN1 [SIGNOR; PMID 34199813]
- UBC+UBE2D4 complex activates SYVN1 [SIGNOR; PMID 34199813]
- UBC+UBE2E1 complex activates SYVN1 [SIGNOR; PMID 34199813]
- UBC+UBE2E2 complex activates SYVN1 [SIGNOR; PMID 34199813]
- UBC+UBE2E3 complex activates SYVN1 [SIGNOR; PMID 34199813]
- UBC+UBE2G1 complex activates SYVN1 [SIGNOR; PMID 34199813]
- UBC+UBE2G2 complex activates SYVN1 [SIGNOR; PMID 34199813]
- UBC+UBE2H complex activates SYVN1 [SIGNOR; PMID 34199813]
- UBC+UBE2I complex activates SYVN1 [SIGNOR; PMID 34199813]
- UBC+UBE2J1 complex activates SYVN1 [SIGNOR; PMID 34199813]
- UBC+UBE2J2 complex activates SYVN1 [SIGNOR; PMID 34199813]
- UBC+UBE2K complex activates SYVN1 [SIGNOR; PMID 34199813]
- UBC+UBE2L3 complex activates SYVN1 [SIGNOR; PMID 34199813]
- UBC+UBE2L5 complex activates SYVN1 [SIGNOR; PMID 34199813]
- UBC+UBE2L6 complex activates SYVN1 [SIGNOR; PMID 34199813]
- UBC+UBE2M complex activates SYVN1 [SIGNOR; PMID 34199813]
- UBC+UBE2N complex activates SYVN1 [SIGNOR; PMID 34199813]
- UBC+UBE2NL complex activates SYVN1 [SIGNOR; PMID 34199813]
- UBC+UBE2Q1 complex activates SYVN1 [SIGNOR; PMID 34199813]
- UBC+UBE2Q2 complex activates SYVN1 [SIGNOR; PMID 34199813]
- UBC+UBE2R2 complex activates SYVN1 [SIGNOR; PMID 34199813]
- UBC+UBE2S complex activates SYVN1 [SIGNOR; PMID 34199813]
- UBC+UBE2T complex activates SYVN1 [SIGNOR; PMID 34199813]
- UBC+UBE2U complex activates SYVN1 [SIGNOR; PMID 34199813]
- UBC+UBE2V1 complex activates SYVN1 [SIGNOR; PMID 34199813]
- UBC+UBE2V2 complex activates SYVN1 [SIGNOR; PMID 34199813]
- UBC+UBE2W complex activates SYVN1 [SIGNOR; PMID 34199813]
- UBC+UBE2Z complex activates SYVN1 [SIGNOR; PMID 34199813]
- UBE2G2 (Ubiquitin-conjugating enzyme E2 G2) activates SYVN1 [SIGNOR; PMID 14593114]
- GABPA (GA-binding protein alpha chain) induces transcription of SYVN1 [ExTRI, NTNU.Curated; PMID 19116932]
- STAT6 (Signal transducer and activator of transcription 6) regulates transcription of SYVN1 [PAZAR; PMID 21828071]
- TP53 (Cellular tumor antigen p53) induces transcription of SYVN1 [HTRI, HTRIdb, DoRothEA confidence D; PMID 16980608]
- hsa-miR-513a-3p targets the mRNA of SYVN1 [miRTarBase; PMID 33530981]
- Binding partners, no direction known: ATN1 [HPRD, SPIKE; PMID 16713569]; ERN1 [BioGRID, HINT, HPRD, SPIKE; PMID 18369366, 26551274]; SEL1L [HINT, IntAct; PMID 22119785, 28827405, 31477895, 35271311]; TP53 [HPRD, IntAct, SPIKE; PMID 17170702]; UBE2J1 [HINT, IntAct, Lit-BM-17, SPIKE; PMID 22119785, 28827405, 19690564]; USP7 [HPRD, SPIKE; PMID 16713569]; VCP [HINT, LMPID, Lit-BM-17; PMID 16186510, 16289116, 20414249, 24100225, 16822850, 17872946, 26424800]

Intercellular roles and location: intracellular, transmembrane